Organism: Homo sapiens

Receptors in cell-cell communication lists:
TNFRSF8 (Tumor necrosis factor receptor superfamily member 8): listed by Baccin 2019 (via LIANA), CellChatDB (via LIANA), CellChatDB v2, CellPhoneDB (via LIANA), CellPhoneDB v5, CellTalkDB, Cellinker (via LIANA), ConnectomeDB2025, EMBRACE (via LIANA), Guide to Pharmacology (via LIANA), HPMR (via LIANA), ICELLNET (via LIANA), ICELLNET v2, Kirouac 2010 (via LIANA), LIANA consensus, LRdb, NicheNet v1, NicheNet v2, OmniPath ligrecextra, Pavlicev 2017, Qiao 2014, Ramilowski 2015, connectomeDB2020, iTALK; CD30 signalling; secreted signaling; KEGG: hsa04060; Signaling by Tumor necrosis factor; ligand-receptor; Cytokine: TNF; plasma membrane ligand; literature supported; stimulation; PMID 11239407, 8391931, 11754357, 10768840

Ligand: TNFSF8
Protein name: Tumor necrosis factor ligand superfamily member 8